Organism: Saccharolobus islandicus (strain M.16.27) (Sulfolobus islandicus)

Sub-pathway: 5-amino-1-(5-phospho-D-ribosyl)imidazole from N(2)-formyl-N(1)-(5-phospho-D-ribosyl)glycinamide
Step 1 of 2: Phosphoribosylformylglycinamidine synthase subunit PurL, gene purL (M1627_1618), UniProt C3N674, EC 6.3.5.3
  N(2)-formyl-N(1)-(5-phospho-beta-D-ribosyl)glycinamide + L-glutamine + ATP + H2O = 2-formamido-N(1)-(5-O-phospho-beta-D-ribosyl)acetamidine + L-glutamate + ADP + phosphate + H(+) [RHEA:17129]
  Location: Cytoplasm
  Evidence for the pathway: by sequence model

Pathway: IMP biosynthesis via de novo pathway (purine metabolism) in Saccharolobus islandicus (strain M.16.27) (Sulfolobus islandicus).
